Pathway: polypeptide chain elongation
Organism: Geobacillus sp. (strain WCH70)

Class: Protein biosynthesis

Member: Elongation factor P, gene efp (GWCH70_2339), UniProt C5D486
  Location: Cytoplasm
  Function: Involved in peptide bond synthesis. Stimulates efficient translation and peptide-bond synthesis on native or reconstituted 70S ribosomes in vitro. Probably functions indirectly by altering the affinity of the ribosome for aminoacyl-tRNA, thus increasing their reactivity as acceptors for peptidyl transferase.
  Evidence for the pathway: by sequence model
